Pathway: thiamine diphosphate biosynthesis
Organism: Bacteroides fragilis (strain YCH46)

Class: Cofactor biosynthesis

Member: Phosphomethylpyrimidine synthase, gene thiC (BF2531), UniProt Q64T99, EC 4.1.99.17
  5-amino-1-(5-phospho-beta-D-ribosyl)imidazole + S-adenosyl-L-methionine = 4-amino-2-methyl-5-(phosphooxymethyl)pyrimidine + CO + 5'-deoxyadenosine + formate + L-methionine + 3 H(+) [RHEA:24840]
  Cofactors: [4Fe-4S] cluster
  Evidence for the pathway: by sequence model
Member: Thiazole synthase, gene thiG (BF2530), UniProt Q64TA0, EC 2.8.1.10
  [ThiS sulfur-carrier protein]-C-terminal-Gly-aminoethanethioate + 2-iminoacetate + 1-deoxy-D-xylulose 5-phosphate = [ThiS sulfur-carrier protein]-C-terminal Gly-Gly + 2-[(2R,5Z)-2-carboxy-4-methylthiazol-5(2H)-ylidene]ethyl phosphate + 2 H2O + H(+) [RHEA:26297]
  Location: Cytoplasm
  Function: Catalyzes the rearrangement of 1-deoxy-D-xylulose 5-phosphate (DXP) to produce the thiazole phosphate moiety of thiamine. Sulfur is provided by the thiocarboxylate moiety of the carrier protein ThiS. In vitro, sulfur can be provided by H(2)S.
  Evidence for the pathway: by sequence model

Sub-pathway: thiamine phosphate from 4-amino-2-methyl-5-diphosphomethylpyrimidine and 4-methyl-5-(2-phosphoethyl)-thiazole
Step 1 of 1: Thiamine-phosphate synthase, gene thiE (BF2529), UniProt Q64TA1, EC 2.5.1.3
  2-[(2R,5Z)-2-carboxy-4-methylthiazol-5(2H)-ylidene]ethyl phosphate + 4-amino-2-methyl-5-(diphosphooxymethyl)pyrimidine + 2 H(+) = thiamine phosphate + CO2 + diphosphate [RHEA:47844]
  2-(2-carboxy-4-methylthiazol-5-yl)ethyl phosphate + 4-amino-2-methyl-5-(diphosphooxymethyl)pyrimidine + 2 H(+) = thiamine phosphate + CO2 + diphosphate [RHEA:47848]
  4-methyl-5-(2-phosphooxyethyl)-thiazole + 4-amino-2-methyl-5-(diphosphooxymethyl)pyrimidine + H(+) = thiamine phosphate + diphosphate [RHEA:22328]
  Cofactors: Mg(2+)
  Function: Condenses 4-methyl-5-(beta-hydroxyethyl)thiazole monophosphate (THZ-P) and 2-methyl-4-amino-5-hydroxymethyl pyrimidine pyrophosphate (HMP-PP) to form thiamine monophosphate (TMP).
  Evidence for the pathway: by sequence model
